A biochemical reaction

Equation:
(2S)-Flavan-4-ol + NADP+ <=> (2S)-Flavanone + NADPH + H+

Compounds:
  NADPH (C00005, C21H30N7O17P3)
  NADP+ (C00006, C21H29N7O17P3)
  H+ (C00080, H)
  (2S)-Flavanone (C02099, C15H12O2)
  (2S)-Flavan-4-ol (C02345, C15H14O2)

Substrate-product pairs:
  NADPH / NADP+ (RC00001)
  (2S)-Flavanone / (2S)-Flavan-4-ol (RC00234)

This reaction is (2S)-flavan-4-ol:NADP+ 4-oxidoreductase.
KEGG reaction R03827

Enzymes:
  flavanone 4-reductase (EC 1.1.1.234)

Comment:
  general reaction (see R04901,R06610)

Cross-references:
  RHEA: 11231
